Caption: Simplified schematic of the biological effect of CTLA4 and PD1 blockade. Antibodies targeting CTLA4 remove negative regulation of T cell priming in the lymph node and can lead to depletion of Tregs in tumors. Antibodies targeting the PD1 pathway remove negative regulation of T cell activation in tumors and can lead to depletion of Tregs and MDSCs. (Adapted from “Blockade of CTLA-4 or PD-1 Signaling in Tumor Immunotherapy”, by BioRender.com (2021). Retrieved from https://app.biorender.com/biorender-templates).
Paper: Targeting the spectrum of immune checkpoints in prostate cancer. Laura A. Sena, et al. Expert Rev Clin Pharmacol. ;14(10):1253-1266. PMC8484035, F1
Pathway figure: Targeting the spectrum of immune checkpoints in prostate cancer
